Organisms with evidence: Nicotiana tabacum, Bos taurus, Homo sapiens, Pseudomonas aeruginosa, Arabidopsis thaliana
Source: PlantCyc 17.0

Steps:
1. L-arginine + H+ => agmatine + CO2 (EC 4.1.1.19)
   enzyme: arginine decarboxylase [Arabidopsis thaliana], encoded by ADC2 (AT4G34710)
   enzyme: arginine decarboxylase [Brassica juncea], encoded by MADC3; evidence: PMID 12060267. Note: A cDNA clone was isolated from tissues of Brassica juncea. The cDNA encoded a nucleotide sequence with identity to ADC of plants. The gene was recombinantly expressed in E.coli and functionally characterized under stress conditions. Under normal conditions MADC transcripts are found in stem and roots, under stress conditions such as chilling and salt, the transcripts accumulate in leaves
   enzyme: arginine decarboxylase [Solanum lycopersicum], encoded by ADC; evidence: PMID 8022938. Note: A cDNA clone was isolated from pericarp of Solanum lycopersicum and the cDNA was recombinantly expressed and functionally characterized. The encoded protein shares 47% identity with oat argnine decarboxylase and converts L-arginine to agmatine. The transcripts are upregulated particularly during the breaker stage of fruit ripening.
   enzyme: arginine decarboxylase [Pisum sativum], encoded by ADC; evidence: PMID 7548836. Note: A cDNA clone was isolated from parthenocaric fruits of Pea. The cDNA was recombinantly expressed in E.coli and functionally characterized and found to be similar to ADC of plants. The transcripts were found in young fruits and reproductive tissues at higher levels than in leafs, stems and roots. The gene is developmentally regulated in young fruits.
   enzyme: arginine decarboxylase [Brassica juncea], encoded by MADC2; evidence: PMID 12060267. Note: A cDNA clone was isolated from tissues of Brassica juncea. The cDNA encoded a sequence that has identity with ADC of plants. This was recombinantly expressed in E.coli and functionally characterized under stress conditions, it was shown that the MADC2 was upregulated in leaves, and under regular conditions, the transcripts are found expressing only in stems and roots.
   enzyme: arginine decarboxylase [Avena sativa], encoded by SPE1; evidence: PMID 2266946. Note: A protein with enzyme activity of arginine decarboxylase was purified from oat leaves. And based on the protein sequence a cDNA encoding the enzyme was isolated and transformed in E.coli. The ORF has a molecular weight of 66.7 KDa, the purified protein was 24 kDa and the western blot analysis with antibodies shows two pepetides of 34 and 24 KDa, te authors interpret this as a preprotein processing
2. H2O + agmatine => ammonium + N-carbamoylputrescine (EC 3.5.3.12)
   enzyme: agmatine iminohydrolase [Arabidopsis thaliana], gene not recorded; evidence: PMID 12782327. Note: The Arabidopsis gene encoding agmatine iminohydrolase was expressed in E. coli. The protein was expressed as a C-terminal His6 tag fusion protein and purified by Ni2+-chelate affinity chromatography to apparent homogeneity. The purified recombinant protein was shown to convert agmatine to N-carbamoylputrescine and ammonia.
3. 2 H+ + N-carbamoylputrescine + H2O => putrescine + CO2 + ammonium (EC 3.5.1.53)
   enzyme: N-carbamolyputrescine amidohydrolase [Arabidopsis thaliana], gene not recorded; evidence: PMID 12435743
4. H2O + L-arginine <=> urea + L-ornithine (EC 3.5.3.1)
   enzyme: arginase [Arabidopsis thaliana], encoded by ARGAH2 (AT4G08870); located in chloroplast; evidence: PMID 28716421. Note: Arabidopsis genome has two copies of arginase, ARGAH1 and ARGAH2. Co-transformation of ARGAH1 or ARGAH2 with the Arabidopsis arginine decarboxylase ACD2 was able to complement a yeast putrescine mutant. Further more, agmatinase activity at low substrate concentration was detected in ARGAH2 in an in vitro enzyme assay. Both ARGAH2 and ACD2 were shown to locate in the chloroplast. The two genes were co-expressed under stress conditions such as drought, oxidative stress, wounding, and methyl jasmonate treatments.
   enzyme: arginase [Solanum lycopersicum], encoded by ARG1; evidence: PMID 15322128. Note: A cDNA clone was isolated from wound induced or jasmonic acid treated Solanum lycopersicum plants. The cDNA was recombinantly expressed in the mutant plant, purified and functionally characterized. The enzyme catalyzes the conversion of L-arginine to L-ornithine and is inhibited by NG-hydroxy-L-arginine. The gene named LeARG shares higher identity with agmatinase than with arginase of vertebrates and other organisms. LeARG is expressed in all the tissues of the plant and it may be involved in L-arginine homeostasis.
   enzyme: arginase [Solanum lycopersicum], encoded by ARG2; evidence: PMID 15322128. Note: A cDNA clone was isolated from wound induced and jasmonic acid treated Solanum lycopersicum plants. The cDNA encodes an arginase, that is strongly elicited by the MeJA. The enzyme catalyzes the conversion of L-arginine to L-ornithine. They are produced in high levels in reproductive tissues and during immature fruit development. The arginase activity is important for the induction of polyamines that promote fruit development.
   enzyme: arginase [Arabidopsis thaliana], encoded by ARGAH1 (AT4G08900); evidence: PMID 7770544. Note: A Arabidopsis thaliana cDNA clone was recovered by complementation of an arginase deficient yeast mutant. The isolates of the complemented mutant produced urea in the presence of L-arginine, indicating that the ariginase was present. This enzyme catalyzes the conversion of arginine to ornithine and it occurs as a single copy in the Arabidopsis thaliana genome.
5. L-ornithine + H+ => putrescine + CO2 (EC 4.1.1.17)
   enzyme: ornithine decarboxylase [Solanum lycopersicum], encoded by odc. Note: A cDNA clone was isolated from the carpels of Solanum lycopersicum and recombinantly expressed in E.coli, followed by its functional characterization. It was shown that the cDNA encoded for an ornithine decarboxylase, which catalyzed the conversion of L-ornithine to putrescine. It is upregulated during early fruit growth and is induced by 2,4-dichlorophenoxyacetic acid and gibberellic acid [PMID 9733552].
   enzyme: ornithine decarboxylase [Capsicum annuum], encoded by ODC; evidence: PMID 14972797. Note: A cDNA clone was isolated from ripening capsicum fruits. The cDNA was found to share identity with ornithine decarboxylase of Datura. The cDNA encodes a peptide of 345 amino acids. The enzymes appeasr to be developmentally regulated, first appearing in early ripening stage and then accumulating at higher levels as the fruit matures.
   enzyme: ornithine decarboxylase [Datura stramonium], encoded by ODC; evidence: PMID 8660289. Note: A cDNA for a plant ornithine decarboxylase (ODC) has been isolated from root cultures of the solanaceous plant Datura stramonium. The cDNA encodes a sequence with the longest open reading encoding a peptide of 431 amino acids and has similarity to other eukaryotic ODCs.It does not possess the C-terminal extension found in the mammalian enzyme, implicated in rapid turnover of the protein, suggesting that the plant ODC may have a longer half-life.
6. S-adenosyl-L-methionine + H+ => S-adenosyl 3-(methylsulfanyl)propylamine + CO2 (EC 4.1.1.50)
   enzyme: adenosylmethionine decarboxylase [Arabidopsis thaliana], gene not recorded; evidence: PMID 10578049. Note: The Arabidopsis SAMDC gene was expressed in an E. coli heterologous expression system. The purified enzyme was shown to catalyze the conversion of S-adenosyl-L-methionine into S-adenosyl 3-(methylsulfanyl)propylamine. In addition, the enzyme was also shown to catalyze the decarboxylation of L-lysine. The catalytic complex is a α2β2 heterotetramer. Both subunits are encoded by the same gene, which is first translated into a preprotein that is differentially cleaved into subunits α and β. Several mutants were analyzed: the K81A and C83A mutants showed higher specific activities towards lysine, 6- and 2-fold higher than wild type AdoMetDC, respectively. In the case of the K81A mutant, the enzymatic activities towards ornithine and arginine were also increased 2- and 4-fold, respectively. However, the C50A and C230A mutants showed enzymatic activities similar to wild type. The mutation in K81A affected primarily the substrate binding without a significant effect on the catalytic activity.
7. putrescine + S-adenosyl 3-(methylsulfanyl)propylamine <=> H+ + spermidine + S-methyl-5'-thioadenosine (EC 2.5.1.16)
   enzyme: spermidine synthase [Arabidopsis thaliana], encoded by SPDS2 (AT1G70310); evidence: PMID 12220656. Note: The Arabidopsis SPDS2 gene was expressed in two heterologous expression systems: yeast and E. coli. The enzyme was shown to be able to catalyze the formation of spermidine but not spermine.
   enzyme: spermidine synthase [Arabidopsis thaliana], encoded by SPDS1 (AT1G23820); evidence: PMID 12220656. Note: The Arabidopsis SPDS1 gene was expressed in two heterologous expression systems: yeast and E. coli. The enzyme was shown to be able to catalyze the formation of spermidine but not spermine.
   enzyme: spermidine synthase [Arabidopsis thaliana], encoded by SPDS3 (AT5G53120); evidence: PMID 12220656, 11731804. Note: The Arabidopsis SPDS3 gene was expressed in two heterologous expression systems: yeast and E. coli. The enzyme was shown to have potentially both spermidine and spermine synthase activities, however, the authors have not discarded the possibility that the enzyme might have an altogether different activity in vivo as a Phe residue that is invariant in all known spermidine synthases and likely contributes to the formation of a putrescine-binding cavity is substituted by Val236 in SPDS3.
8. spermidine + S-adenosyl 3-(methylsulfanyl)propylamine => H+ + spermine + S-methyl-5'-thioadenosine (EC 2.5.1.22)
   enzyme: spermine synthase [Arabidopsis thaliana], encoded by ACL5 (AT5G19530); evidence: PMID 10944107. Note: The Arabidopsis ACL5 gene was expressed in an E. coli heterologous expression system. The enzyme was shown to be able to catalyze the conversion of radiolabeled spermidine into spermine.
   enzyme: spermine synthase [Arabidopsis thaliana], encoded by SPDS3 (AT5G53120); evidence: PMID 12220656, 11731804. Note: The Arabidopsis SPDS3 gene was expressed in two heterologous expression systems: yeast and E. coli. The enzyme was shown to have potentially both spermidine and spermine synthase activities, however, the authors have not discarded the possibility that the enzyme might have an altogether different activity in vivo as a Phe residue that is invariant in all known spermidine synthases and likely contributes to the formation of a putrescine-binding cavity is substituted by Val236 in SPDS3.

Genes (15): ADC2, MADC3, ADC, MADC2, SPE1, ARGAH2, ARG1, ARG2, ARGAH1, odc, ODC, SPDS2, SPDS1, SPDS3, ACL5

Pathway name: superpathway of polyamine biosynthesis II

Identifier: POLYAMINSYN3-PWY
Pathway class: Amide, Amidine, Amine, and Polyamine Biosynthesis
Sub-pathways: putrescine biosynthesis II; putrescine biosynthesis III; spermidine biosynthesis I
Linked pathways: S-methyl-5'-thioadenosine -> S-methyl-5'-thioadenosine degradation I
Expected taxonomic range: Eukaryota; Bacteria
References: PMID 12435743, 3157043

Summary:
The polyamines (the most common of which are putrescine, spermidine, and spermine) are a group of positively charged organic polycations that are involved in many biological processes, including binding to nucleic acids, stabilizing membranes, and stimulating several enzymes [PMID 3157043, 4873311, 1409623, 2185470]. While it is clear that polyamines are essential for normal cell growth, we still do not fully understand their specific molecular functions in vivo [PMID 3157043]. putrescine and spermidine are found in all life forms, and spermine is found mostly in eukaryotes. In plants, the biosynthesis of polyamines proceeds through N-carbamoylputrescine. The enzyme involved in reaction from N-carbamoylputrescine to putrescine has recently been described [PMID 12435743].
